MNN9 (SGD:S000005971)
GO-CAM causal activity model. Organism: Saccharomyces cerevisiae S288C.

Annotated activities:
- MNN9 acts in protein N-linked glycosylation [PMID 9430634]
Other statements:
- MNN9 (contributes to alpha-1,6-mannosyltransferase activity) [PMID 19249370]
- MNN9 (located in cis-Golgi network) [PMID 9430634]
- MNN9 (located in endoplasmic reticulum) [PMID 26928762]
- MNN9 (part of mannan polymerase complex) [PMID 9430634]